CYP21A2 (Homo sapiens): relations recorded in Recon X
Pathway Commons derived these pairs by rule from the database's reactions. Any PMIDs belong to those reactions, and may not test the pair.

CYP21A2 catalyses a step that follows the step catalysed by CYP17A1 [PMID 1864962, 3038528, 3487786, 7893148, 10406467, 16541276 and 3 more]; HSD3B2 [PMID 1496017, 1864962, 1944309, 2243100, 2770297, 3038528 and 11 more].
CYP21A2 controls consumption of 17alpha-hydroxyprogesterone [PMID 1864962, 3038528, 3487786, 16541276, 18381579, 18381580 and 1 more]; brexanolone [PMID 12376740]; progesterone [PMID 1496017, 1864962, 3038528, 3267225, 3487786, 8518786 and 7 more].
CYP21A2 controls production of 11-deoxycorticosterone [PMID 1864962, 3038528, 3487786, 16541276, 17194026, 18381579 and 1 more]; 11-deoxycortisol [PMID 1864962, 3038528, 3487786, 16541276, 18381579, 18381580].